Reaction: L-methionine + L-arginine + L-phenylalanine = Methionyl-Phenylalanyl-Arginine + 2 H2O
Mass and charge balanced.

The same reaction in each source database:
- BiGG: L-Arginine + L-Methionine + L-Phenylalanine = 2 H2O H2O + Methionyl-Phenylalanyl-Arginine

Names: Metabolism (Formation/Degradation) of MetPheArg

Source identifiers: BiGG METPHEARGr
MetaNetX MNXR159603
